Reaction: Phosphatidylinositol(18:2(9Z,12Z)/18:2(9Z,12Z)) + ATP = 1-Phosphatidyl-1D-myo-inositol 3-phosphate(18:2(9Z,12Z)/18:2(9Z,12Z)) + ADP
Not balanced or not checked.
Compounds:
- Phosphatidylinositol(18:2(9Z,12Z)/18:2(9Z,12Z)) (MNXM1093616; biggM:pail182_9_12)
- ATP (MNXM3; chebi:30616), C10H12N5O13P3, charge -4, SMILES NC1=NC=NC2=C1N=CN2[C@@H]1O[C@H](COP(=O)([O-])OP(=O)([O-])OP(=O)([O-])[O-])[C@@H](O)[C@H]1O
- 1-Phosphatidyl-1D-myo-inositol 3-phosphate(18:2(9Z,12Z)/18:2(9Z,12Z)) (MNXM1093636; biggM:pail3p182_9_12)
- ADP (MNXM40333; chebi:456216), C10H12N5O10P2, charge -3, SMILES NC1=NC=NC2=C1N=CN2[C@@H]1O[C@H](COP(=O)([O-])OP(=O)([O-])[O-])[C@@H](O)[C@H]1O

The same reaction in each source database:
- BiGG: ADP C10H12N5O10P2 + H+ + 1-Phosphatidyl-1D-myo-inositol 3-phosphate(18:2(9Z,12Z)/18:2(9Z,12Z)) = ATP C10H12N5O13P3 + Phosphatidylinositol(18:2(9Z,12Z)/18:2(9Z,12Z))

Names: Phosphatidylinositol 3-kinase (18:2(9Z,12Z)/18:2(9Z,12Z))

Source identifiers: BiGG PIP3K_LNA_LNA_c
MetaNetX MNXR160763
